Curated chemical-gene interactions, Comparative Toxicogenomics Database
Organism: organism not stated

The compound binds to protein:
- NR1I3 (PMID 21768169)

The compound results in increased activity of protein:
- NR1I3 (PMID 15610065)

Interactions in context:
- the compound promotes the reaction [NR1I3 protein results in increased expression of CYP2B6 mRNA] (PMID 21424122)
- Androstenols inhibits the reaction [the compound results in increased expression of CYP2B6 mRNA] (PMID 21424122)
- [the compound co-treated with RXRA protein co-treated with NR1I3 protein] results in increased expression of CYP3A4 mRNA (PMID 19686701)
- the compound promotes the reaction [[9-cis-retinal co-treated with RXRA protein co-treated with NR1I3 protein] results in increased expression of CYP3A4 mRNA] (PMID 19686701)
- the compound promotes the reaction [[Alitretinoin co-treated with RXRA protein co-treated with NR1I3 protein] results in increased expression of CYP3A4 mRNA] (PMID 19686701)
- the compound promotes the reaction [[Isotretinoin co-treated with RXRA protein co-treated with NR1I3 protein] results in increased expression of CYP3A4 mRNA] (PMID 19686701)
- the compound promotes the reaction [[RXRA protein binds to NR1I3 protein] which results in increased expression of CYP3A4 mRNA] (PMID 19686701)
- the compound promotes the reaction [[RXRA protein co-treated with NR1I3 protein] results in increased expression of CYP3A4 mRNA] (PMID 19686701)
- the compound promotes the reaction [[RXRG protein co-treated with NR1I3 protein] results in increased expression of CYP3A4 mRNA] (PMID 19686701)
- 9-cis-retinal promotes the reaction [[the compound co-treated with RXRA protein co-treated with NR1I3 protein] results in increased expression of CYP3A4 mRNA] (PMID 19686701)
- Alitretinoin promotes the reaction [[the compound co-treated with RXRA protein co-treated with NR1I3 protein] results in increased expression of CYP3A4 mRNA] (PMID 19686701)
- Isotretinoin promotes the reaction [[the compound co-treated with RXRA protein co-treated with NR1I3 protein] results in increased expression of CYP3A4 mRNA] (PMID 19686701)
- the compound promotes the reaction [NR1I3 protein binds to MED1 protein] (PMID 17962186)
- ciprofibrate inhibits the reaction [the compound promotes the reaction [NR1I3 protein binds to MED1 protein]] (PMID 17962186)
- pirinixic acid inhibits the reaction [the compound promotes the reaction [NR1I3 protein binds to MED1 protein]] (PMID 17962186)
- the compound promotes the reaction [NR1I3 protein binds to NCOA2 protein] (PMID 17962186)
- the compound binds to and affects the localization of NR1I3 protein (PMID 25949234)
- the compound binds to and results in increased activity of NR1I3 protein (PMID 12807759, 15833929, 17483497)

Compound: 1,4-bis(2-(3,5-dichloropyridyloxy))benzene (MeSH C028474)
